ALDH1B1: pathway-derived functional interactions
Reactome functional interaction network. Organism: Homo sapiens.

ALDH1B1 is functionally linked, without direction, to [same complex, shared input] CLPP, CLPX, LONP1.